Compound: Glycyphyllin
KEGG compound C09754
Also called: Phloretin 2'-O-rhamnoside

## Properties
Formula: C21H24O9
Exact mass: 420.1420
Mol weight: 420.41

## Classification
Lipids > PK  Polyketides > PK12 Flavonoids > PK1212 Chalcones and dihydrochalcones
Phytochemical compounds > Flavonoids > Flavonoids > Dihydrochalcones

## Cross-references
CAS: 19253-17-9
PubChem: 11942
ChEBI: 27400
LIPIDMAPS: LMPK12120516
KNApSAcK: C00000967
J-GLOBAL: J1.134.620K
